Glucagon
Rattus norvegicus, Comparative Toxicogenomics Database, MeSH D005934

Interactions in context:
- [Glucagon co-treated with Cyclic AMP] results in increased phosphorylation of CREB1 protein (PMID 22676303)
- Fatty Acids analog inhibits the reaction [[Glucagon co-treated with Cyclic AMP] results in increased expression of G6PC1 mRNA] (PMID 22676303)
- [Glucagon co-treated with Cyclic AMP] results in increased expression of G6PC1 mRNA (PMID 22676303)
- Fatty Acids analog inhibits the reaction [[Glucagon co-treated with Cyclic AMP] results in increased expression of PCK1 mRNA] (PMID 22676303)
- [Glucagon co-treated with Cyclic AMP] results in increased expression of PCK1 mRNA (PMID 22676303)
- Fatty Acids analog inhibits the reaction [[Glucagon co-treated with Cyclic AMP] results in increased expression of PPARGC1A mRNA] (PMID 22676303)
- Fatty Acids analog inhibits the reaction [[Glucagon co-treated with Cyclic AMP] results in increased phosphorylation of PPARGC1A protein] (PMID 22676303)
- [Glucagon co-treated with Cyclic AMP] results in increased expression of PPARGC1A mRNA (PMID 22676303)

Effects on cell and tissue processes:
- [bisphenol A affects glucagon secretion] which results in increased abundance of Glucagon, in Serum (PMID 34165232)
- [Cholesterol, Dietary affects glucagon secretion] which results in increased abundance of Glucagon, in Serum (PMID 33524448)
- Imatinib Mesylate inhibits the reaction [[Streptozocin affects glucagon secretion] which results in increased secretion of Glucagon], in Serum (PMID 32710900)
- lithospermate B inhibits the reaction [[bisphenol A affects glucagon secretion] which results in increased abundance of Glucagon], in Serum (PMID 34165232)
- [Streptozocin affects glucagon secretion] which results in increased secretion of Glucagon, in Serum (PMID 32710900)
- Chlorpropamide inhibits the reaction [Glucagon results in increased gluconeogenesis], in Liver (PMID 221298)
- Fatty Acids analog inhibits the reaction [[Glucagon co-treated with Cyclic AMP] results in increased gluconeogenesis], in Hepatocytes, Cells, Cultured (PMID 22676303)
- [Glucagon co-treated with Cyclic AMP] results in increased gluconeogenesis, in Hepatocytes, Cells, Cultured (PMID 22676303)
- Glucagon results in increased gluconeogenesis, in Hepatocytes, Cells, Cultured (PMID 6142694)
- Glucagon results in increased gluconeogenesis, in Liver (PMID 221298)
- 16,16-Dimethylprostaglandin E2 inhibits the reaction [[Epinephrine co-treated with Glucagon] results in increased glycogen catabolic process], in Hepatocytes, Cells, Cultured (PMID 3238002)
- 16,16-Dimethylprostaglandin E2 inhibits the reaction [Glucagon results in increased glycogen catabolic process], in Hepatocytes (PMID 2982682, 6585308)
- Alprostadil inhibits the reaction [Glucagon results in increased glycogen catabolic process], in Hepatocytes (PMID 6585308)
- Dinoprostone inhibits the reaction [[Epinephrine co-treated with Glucagon] results in increased glycogen catabolic process], in Hepatocytes, Cells, Cultured (PMID 3238002)
- Dinoprostone inhibits the reaction [Glucagon results in increased glycogen catabolic process], in Hepatocytes (PMID 2982682, 3162676, 6585308)
- [Epinephrine co-treated with Glucagon] results in increased glycogen catabolic process, in Hepatocytes, Cells, Cultured (PMID 3238002)
- [Glucagon co-treated with Dexamethasone] results in increased glycogen catabolic process, in Liver (PMID 61140)
- Glucagon results in increased glycogen catabolic process, in Liver (PMID 3028492)
- Glucagon results in increased glycogen catabolic process, in Hepatocytes (PMID 2158311, 2161736, 2982682)
- Metyrapone promotes the reaction [Dinoprostone inhibits the reaction [Glucagon results in increased glycogen catabolic process]], in Hepatocytes (PMID 3162676)
- Pertussis Toxin inhibits the reaction [16,16-Dimethylprostaglandin E2 inhibits the reaction [[Epinephrine co-treated with Glucagon] results in increased glycogen catabolic process]], in Hepatocytes, Cells, Cultured (PMID 3238002)
- Pertussis Toxin inhibits the reaction [Dinoprostone inhibits the reaction [[Epinephrine co-treated with Glucagon] results in increased glycogen catabolic process]], in Hepatocytes, Cells, Cultured (PMID 3238002)
- prostaglandin B2 inhibits the reaction [Glucagon results in increased glycogen catabolic process], in Hepatocytes (PMID 2158311)
- Prostaglandins F inhibits the reaction [Glucagon results in increased glycogen catabolic process], in Hepatocytes (PMID 2158311)
- Glucagon inhibits the reaction [Verapamil results in decreased regulation of heart rate], in Heart (PMID 9184818)
- Glucagon results in increased regulation of heart rate, in Heart (PMID 9184818)
